Pathway figure: Regulation of lipid-metabolism-driven inflammation of pathological neovascularization in the eye via the RORAlpha-SOCS3 pathway
Paper: Retinal Vasculature in Development and Diseases. Ye Sun, et al. Annu Rev Vis Sci. 2018 Sep 15;4:101-122. PMC6326083, F4
Possible Mus musculus genes, matched automatically to the figure's text: Rora, Socs3, nv

Caption: Regulation of lipid-metabolism-driven inflammation of pathological neovascularization in the eye via the RORα-SOCS3 pathway. RORα senses lipid metabolites and regulates target gene expression through binding to RORE elements in their promoter region. RORα regulates pathological neovascularization (NV) in the eye via control of tissue inflammation and macrophage polarization. Additional abbreviations: RORa retinoic-acid-receptor-related orphan receptor alpha; RORE, RORα responsive element; SOCS3, suppressor of cytokine signaling 3.
